OptFlux repository model iCY1106: Carbohydrate Metabolism:Fructose and mannose metabolism
Organism: an organism that the file does not name
20 reactions and 23 genes.

1. fucose-1-phosphate guanylyltransferase, EC 2.7.7.30
   H+ + GTP C10H12N5O14P3 + L-Fucose 1-phosphate ⇌ diphosphate + GDP-L-fucose  (mitochondrion)
   Genes: MA-297-324

2. fucokinase, EC 2.7.1.52
   adenosine 5'-triphosphate + L-Fucose → H+ + adenosine 5'-diphosphate + L-Fucose 1-phosphate  (cytoplasm)
   Genes: MA-173-182

3. hexokinase, EC 2.7.1.1
   adenosine 5'-triphosphate + d-fructose ⇌ H+ + adenosine 5'-diphosphate + beta-d-fructose 6-phosphate  (cytoplasm)
   Genes: (MA-101-420) or (MA-101-444) or (MA-101-592) or (MA-206-33) or (MA-270-202)

4. hexokinase, EC 2.7.1.1
   adenosine 5'-triphosphate + d-mannose ⇌ H+ + adenosine 5'-diphosphate + d-mannose 6-phosphate  (cytoplasm)
   Genes: (MA-101-420) or (MA-101-444) or (MA-101-592) or (MA-206-33) or (MA-270-202)

5. ketohexokinase, EC 2.7.1.3
   adenosine 5'-triphosphate + d-fructose ⇌ H+ + adenosine 5'-diphosphate + D-Fructose 1-phosphate  (cytoplasm)
   Genes: MA-101-218

6. fucose-1-phosphate guanylyltransferase, EC 2.7.7.30
   D-Fructose 1-phosphate ⇌ glycerone phosphate + d-glyceraldehyde  (cytoplasm)
   Genes: MA-297-324

7. L-Rhamnulose-1-phosphate lactaldehyde-lyase, EC 4.1.2.19
   L-Rhamnulose 1-phosphate ⇌ glycerone phosphate + (S)-Lactaldehyde  (cytoplasm)

8. Mannose-6-phosphate isomerase, EC 5.3.1.8
   d-mannose 6-phosphate ⇌ beta-d-fructose 6-phosphate  (cytoplasm)
   Genes: MA-101-200

9. 6-phosphofructo-2-kinase, EC 2.7.1.105
   adenosine 5'-triphosphate + beta-d-fructose 6-phosphate → H+ + adenosine 5'-diphosphate + d-fructose 2,6-bisphosphate  (cytoplasm)
   Genes: (MA-090-306) or (MA-090-372) or (MA-297-337) or (MA-090-331)

10. fructose-2,6-bisphosphate 2-phosphatase, EC 3.1.3.46
   H+ + H2O + d-fructose 2,6-bisphosphate → beta-d-fructose 6-phosphate + orthophosphate  (cytoplasm)
   Genes: (MA-090-372) or (MA-297-337) or (MA-090-331)

11. Phosphomannomutase, EC 5.4.2.8
   d-mannose 6-phosphate → d-mannose 1-phosphate  (cytoplasm)
   Genes: (MA-139-271) or (MA-184-258)

12. Mannose-1-phosphate guanylyltransferase, EC 2.7.7.13
   H+ + d-mannose 1-phosphate + GTP C10H12N5O14P3 → diphosphate + gdp-mannose  (cytoplasm)
   Genes: (MA-101-264) or (MA-213-625)

13. GDP-mannose 4,6-dehydratase, EC 4.2.1.47
   gdp-mannose ⇌ H2O + GDP-4-dehydro-6-deoxy-D-mannose  (cytoplasm)
   Genes: (MA-101-158) or (MA-297-204) or (MA-297-324)

14. GDP-L-fucose synthase, EC 1.1.1.271
   H+ + NADPH + GDP-4-dehydro-6-deoxy-D-mannose → NADP+ + GDP-L-fucose  (cytoplasm)
   Genes: MA-120-198

15. unknown, EC 2.4.1.-
   H2O + gdp-mannose → d-mannose + GDP C10H12N5O11P2  (cytoplasm)
   Genes: MA-139-23

16. unknown, EC 2.4.1.-
   gdp-mannose → GDP C10H12N5O11P2 + 1,4-b-mannan  (cytoplasm)
   Genes: MA-139-23

17. L-Rhamnose ketol-isomerase, EC 5.3.1.14
   L-Rhamnose ⇌ L-Rhamnulose  (cytoplasm)
   Genes: MA-326-183

18. ATP:L-rhamnulose 1-phosphotransferase, EC 2.7.1.5
   adenosine 5'-triphosphate + L-Rhamnulose → H+ + adenosine 5'-diphosphate + L-Rhamnulose 1-phosphate  (cytoplasm)
   Genes: MA-153-434

19. 6-phosphofructo-2-kinase, EC 2.7.1.105
   adenosine 5'-triphosphate + beta-d-fructose 6-phosphate → H+ + adenosine 5'-diphosphate + d-fructose 2,6-bisphosphate  (mitochondrion)
   Genes: (MA-090-306) or (MA-297-337)

20. fructose-2,6-bisphosphate 2-phosphatase, EC 3.1.3.46
   H+ + H2O + d-fructose 2,6-bisphosphate → orthophosphate + beta-d-fructose 6-phosphate  (mitochondrion)
   Genes: MA-297-337